EC 3.1.4.41, sphingomyelin phosphodiesterase D (SABIO-RK enzyme)
Other names: sphingomyelin ceramide-phosphohydrolase; sphingomyelinase D
Class: Hydrolases > Acting on ester bonds > Phosphoric diester hydrolases

Reactions measured:
- H2O + Sphingomyelin <-> Ceramide 1-phosphate + Choline
- H2O + 1-Oleoylglycerophosphocholine <-> Choline + 1-Oleoylglycerol 3-phosphate